Rev-Erb-β
Class: nuclear hormone receptor
Family: 1D. Rev-Erb receptors
Genes: human NR1D2; mouse Nr1d2; rat Nr1d2

Ligands:
1. Endogenous: heme (agonist, selective; pKd 6.4; human; PMID 18037887, 18006707, 24872411)
2. SR9009 (agonist; pIC50 6.1; human; PMID 22460951)
3. SR9011 (agonist; pIC50 6.2; human; PMID 22460951)
4. cobalt protoporphyrin IX (antagonist; pKd 5.6; human; PMID 24872411)
5. zinc protoporphyrin IX (antagonist; human; PMID 24872411)